Ortholog: serine protease 41
KEGG ortholog K27621
Symbol: PRSS41

[Functional classification]
KEGG Orthology (KO) > Brite Hierarchies > Protein families: metabolism > Peptidases and inhibitors
Peptidases and inhibitors > Serine peptidases > Family S1: chymotrypsin family

[Genes in model organisms]
Homo sapiens (human): PRSS41
Mus musculus (house mouse): Prss41
Rattus norvegicus (rat): Prss41

[References]
Takano N et al. TESSP-1: a novel serine protease gene expressed in the spermatogonia and spermatocytes of adult mouse testes. Mol Reprod Dev 70:1-10 (2005) PMID:15515062
